PGS1 (Saccharomyces cerevisiae): relations recorded in KEGG
The pairs below are inferred automatically from reactions and complexes. Any citations are for those, not for the pair itself.

PGS1 catalyses a step that follows the step catalysed by GPD2.
PGS1 catalyses a step that precedes the step catalysed by GPD2.